EREG overexpression
KEGG variant 2069v1, Homo sapiens
Type: Gain of function
Gene: EREG  proepiregulin preproprotein

Variations:
overexpression

Networks:
ERK signaling (cancer) (nt06210)
PI3K signaling (cancer) (nt06214)
Colorectal cancer (nt06260)
MAPK signaling (nt06526)
PI3K signaling (nt06530)

Diseases:
Colorectal cancer (H00020)

References:
Di Fiore F et al. Molecular determinants of anti-EGFR sensitivity and resistance in metastatic colorectal cancer. Br J Cancer 103:1765-72 (2010) doi:10.1038/sj.bjc.6606008
Jing C et al. Prognostic value of amphiregulin and epiregulin mRNA expression in metastatic colorectal cancer patients. Oncotarget 7:55890-55899 (2016) doi:10.18632/oncotarget.10151
Li XD et al. Amphiregulin and epiregulin expression in colorectal carcinoma and the correlation with clinicopathological characteristics. Onkologie 33:353-8 (2010) doi:10.1159/000315380
